# Lgr6
Organism: Mus musculus
Protein name: Leucine-rich repeat-containing G protein-coupled receptor 6

Ligands in cell-cell communication lists:
- Rspo1 (R-spondin-1): listed by Baccin 2020, Cain 2020, CellTalkDB, ConnectomeDB2025, LIANA mouse consensus, NicheNet v1, Skelly 2018; inferred from the human pair; secreted ligand; curators' verdict: not expressed; PMID 21727895, 21693646
- Rspo2 (R-spondin-2): listed by Baccin 2020, Cain 2020, CellTalkDB, ConnectomeDB2025, LIANA mouse consensus, NicheNet v1, Skelly 2018; secreted ligand; curators' verdict: not expressed; PMID 21727895, 21693646
- Rspo3 (R-spondin-3): listed by Baccin 2020, Cain 2020, CellTalkDB, ConnectomeDB2025, LIANA mouse consensus, NicheNet v1, Skelly 2018; secreted ligand; curators' verdict: not expressed; PMID 21727895, 21693646
- Rspo4 (R-spondin-4): listed by Baccin 2020, Cain 2020, CellTalkDB, ConnectomeDB2025, LIANA mouse consensus, NicheNet v1, Skelly 2018; inferred from the human pair; secreted ligand; curators' verdict: not expressed; PMID 21727895, 21693646